SynGO synapse annotation of Fus
GO-CAM causal activity model. Organism: Mus musculus.
Rationale: Figure 1, S1: Confocal imaging of FUS in mouse cortex and hippocampus showed localization to along dendrites and axons as well as association with synaptic markers Synapsin-1 (SYN1) and PSD95 (DLG4). Figure 1c,d: sub-synaptic localization of FUS was determined using STED superresolution microscopy. Synaptic FUS preferentially associates with excitatory synapses, of which 46% contained FUS, while only 20% of analyzed inhibitory synapses showed FUS positivity. Figure 1h: The majority of FUS was found localized to the presynaptic terminal, approx 150nm from the active zone, but postsynaptic localization (away from the PSD) was also observed.. Experimental description: Results: "To clarify the precise localization of FUS at the synapses, we first performed confocal analysis in mouse cortex (Fig. 1a, b) and hippocampus (Supplementary Fig. 1a, b)" antibodies; FUS Rb, Bethyl, A300-293A FUS Rb, Bethyl, A300-294A FUS Ms, 4H11, Santa CruZ, sc-47711

Annotated activities:
1. activity of Fus [confocal microscopy, immunodetection assay, super-resolution microscopy: PMID 34021139]
   occurs in: presynaptic cytosol (part of GABA-ergic synapse (part of hippocampal formation)) [PMID 34021139]

2. activity of Fus [confocal microscopy, immunodetection assay, super-resolution microscopy: PMID 34021139]
   occurs in: presynaptic cytosol (part of GABA-ergic synapse (part of cerebral cortex)) [PMID 34021139]

3. activity of Fus [confocal microscopy, immunodetection assay, super-resolution microscopy: PMID 34021139]
   occurs in: presynaptic cytosol (part of glutamatergic synapse (part of hippocampal formation)) [PMID 34021139]

4. activity of Fus [confocal microscopy, immunodetection assay, super-resolution microscopy: PMID 34021139]
   occurs in: presynaptic cytosol (part of glutamatergic synapse (part of cerebral cortex)) [PMID 34021139]

Gene products: Fus